Candidate Homo sapiens genes, from OCR of the figure and alias matching: GSK3B, APC, CTNNB1

Caption: Schematic representation of the canonical Wnt signaling pathway. Wnt Off: in the absence of the Wnt ligand, β-catenin stability is controlled by the complex formed by GSK-3β, AXIN, CK1α, and APC (destruction complex). β-catenin is then phosphorylated and ubiquitinated for proteasomal degradation. Wnt On: In the presence of Wnt ligands, multimerization of Frizzled (Fz) receptors and LRP (lipoprotein receptor-related protein) co-receptors occur on the cell surface. The Dvl protein is recruited to the cell membrane to interact with Frizzled receptors, leading to interaction with the destruction complex. Wnt signaling is activated by binding to its receptor, which induces AXIN binding to phosphorylated LRP. β-catenin is then stabilized and binds to TCF in the nucleus to activate transcription of target genes. GSK-3β (glycogen synthase kinase-3β). AXIN (axis inhibitory protein). CK1 (casein kinase 1). APC (adenomatous polyposis coli). TCF (T-cell factor). LEF (lymphocyte-enhancing factor-1)
Paper: Overview of Wnt/β-Catenin Pathway and DNA Damage/Repair in Cancer. Silvina B. Nadin, et al. Biology (Basel). 2025 Feb;14(2). PMC11851563, F1
Pathway figure: Canonical Wnt signaling pathway
